Type: synthetic organic

Targets:
1. 5-HT1A receptor [HTR1A] (agonist; pKi 7.2; human; PMID 17649988)
2. 5-HT2A receptor [HTR2A] (agonist; pKi 5.8; human; PMID 17649988)
3. 5-HT7 receptor [HTR7] (agonist, selective; pKi 9.9; human; PMID 17649988)
4. D2 receptor [DRD2] (agonist; pKi 6.7; human; PMID 17649988)

Ligand: LP-12